RECON1: Vitamin B12 Metabolism
Organism: Homo sapiens
2 reactions and 1 gene.

- 2 Aquacob(III)alamin + H+ + NADH → 2 Cob II alamin C62H88CoN13O14P + 2 H2O + NAD+ in the cytosol. NADH:cob(III)alamine oxidoreductase (EC 1.16.1.3), no gene assigned.
- ATP + Cob(I)alamin + H+ ⇌ Adenosylcobalamin + Inorganic triphosphate in the mitochondria. Cob(I)alamin adenosyltransferase, mitochondrial (EC 2.5.1.17), encoded by MMAA.